Sarcalumenin (gene SRL, UniProt Q86TD4, HMDBP08006, locus 16p13.3)

Organism: Homo sapiens
Location: Sarcoplasmic reticulum lumen
General function: Involved in GTPase activity
Specific function: May be involved in the regulation of calcium transport
Domains: Dynamin_N (PF00350)

Associated metabolites:
Calcium

Gene Ontology:
Function: nucleoside-triphosphatase activity; guanyl nucleotide binding; guanyl ribonucleotide binding; gtp binding; gtpase activity; binding; purine nucleotide binding; pyrophosphatase activity; hydrolase activity, acting on acid anhydrides, in phosphorus-containing anhydrides; hydrolase activity, acting on acid anhydrides; hydrolase activity; catalytic activity; nucleotide binding

References:
PMID 17974005